Sensory processing of sound by outer hair cells of the cochlea

Organism: Homo sapiens
Source: Reactome R-HSA-9662361

Parent pathway: Sensory processing of sound
Contains the pathways:
- Acetylcholine inhibits contraction of outer hair cells

Outer hair cells (OHCs) produce amplification of sound waves in the cochlea by shortening and lengthening in response to sound, a phenomenon called electromotility (reviewed in Kim and Fettiplace 2014, Fettiplace 2016, Fettiplace 2017, Fritzsch et al. 2017, Ashmore 2019). Like inner hair cells, OHCs possess apical stereocilia arranged in rows of ascending height. A taller stereocilium is connected to a shorter stereocilium by a tip link comprising a CDH23 dimer onthe side of the taller stereocilium and a PCDH15 dimer on theapex of the shorter stereocilium. PCDH15 interacts with LHFPL5, a subunit of the mechanoelectrical transduction channel complex (MET channel, also called the mechanotransduction channel), which contains TMC1 or TMC2, TMIE, CIB2, and LHFPL5 (reviewed in Fettiplace 2016). Deflection of the stereocilia in one direction produces tension on the tip link that increases the open probability of the MET channel, resulting in depolarization of the OHC. Deflection of the stereocilia in the opposite direction produces compression on the tip link that decreases the the open probability of the MET channel, resulting in hyperpolarization of the OHC.
Sound causes micromechanical motions of the organ of Corti that result in alternating tension and compression in the tip link that produce excitatory-inhibitory cycles of MET channel openings and closings relative to the MET channel's resting open probability. This causes directionally alternating fluxes of K+ and Ca2+, yielding depolarization-hyperpolarization cycles that cause conformational changes in prestin (SLC26A5). These cycles are asymmetrical, with contraction caused by depolarization dominating elongation caused by hyperpolarization due to the asymmetry of the open probability of MET channels. Stereociliary ATP2B2 (PMCA2) extrudes calcium ions and basally located KCNQ4 extrudes potassium ions to repolarize the OHC.
Depolarization of the OHC causes a decrease in length of the OHC due to a very rapid, voltage-sensitive change in conformation of the membrane protein prestin (SLC26A5), an unusual member of the anion transporter family located in the lateral membrane (Mahendrasingam et al, 2010) that appears to respond to cytosolic chloride by altering its conformation in the plane of the plasma membrane (reviewed in Dallos et al. 2006, Dallos 2008, Hudspeth 2014, Reichenbach and Hudspeth 2014, Ashmore 2019, Santos-Sacchi 2019). Prestin also appears to act as a weak chloride-bicarbonate antiporter (Mistrik et al. 2012). Changes in length of the OHCs cause movement of the reticular lamina toward and away from the basilar membrane.
Evidence (PubMed): 24987009, 16873410, 20525072, 30181355, 22890707, 18809494, 28915323, 27410728, 30747242, 25096182, 28484373, 25006839

Steps, following the curated links (steps without a link are placed after those that make their inputs):

1. Mechanoelectrical transduction (MET) channel transports cations into the cytosol of stereocilia of cochlear outer hair cell
The mechanoelectrical transduction (MET) channels located at the tips of stereocilia on the apical surface of outer hair cells (OHCs) are opened by mechanical force exerted on the channels by CDH23:PCDH15 tip links that connect the apices of shorter stereocilia to the sides of taller stereocilia (inferred from mouse homologs). A CDH23 dimer is connected to the cytoskeleton of a taller stereocilium via USH1C (Harmonin), USH1G (SANS), and MYO7A (MYOVIIA) (inferred from mouse homologs). By a calcium-dependent interaction, a CDH23 dimer on the side of a taller stereocilium is bound to a PCDH15 dimer connected to a MET channel on the apex of a shorter stereocilium (inferred from mouse homologs). The MET channel complex contains at least TMC1 or TMC2, TMIE, CIB2, and LHFPL5, with which PCDH15 interacts (inferred from mouse homologs). Deflection of the stereocilia by sound causes increased tension on CDH23:PCDH15, resulting in an increased probability of the open state of the MET channel. The MET channel is relatively non-specific for cations and conducts calcium ions and potassium ions from the extracellular scala media into the cytosol of the OHC. Depolarization of the OHC results in shortening of the OHC due to a change in conformation of SLC26A5 (prestin) located in the lateral membrane of the OHC. The composition of the cytoskeleton of OHCs differs from that of inner hair cells (IHCs): MPP1 and GSN are present in OHCs but absent from IHCs (inferred from mouse homologs).
Inputs: Ca2+ [extracellular region] + K+ [extracellular region]
Outputs: Ca2+ [cytosol] + K+ [cytosol]
Enzyme or catalyst: MET channel:Tip link:USH1C:USH1G:MYO7A:cytoskeleton (OHC) [plasma membrane], mechanosensitive monoatomic cation channel activity (active unit: MET channel)
Activators (+): STRC:OTOG:OTOGL [extracellular region]
Where:
  MET channel:Tip link:USH1C:USH1G:MYO7A:cytoskeleton (OHC) = complex of USH1C:USH1G:MYO7A, Outer hair cell stereocilium cytoskeleton, 2 MET channel, Tip link
  USH1C:USH1G:MYO7A = complex of USH1G, MYO7A, USH1C
  Outer hair cell stereocilium cytoskeleton = complex of Outer hair cell stereocilium tip, ACTB:ACTG1:SPTAN1:SPTBN1, Stereocilium rootlet, Stereocilium shaft
  Outer hair cell stereocilium tip = complex of TWF2, ESPN, MYO3B, f-actin, MPP1, ESPNL, GSN, MYO3A, F-Actin, MYO15A, CASK, WHRN, EPS8, EPS8L2
  ACTB:ACTG1:SPTAN1:SPTBN1 = complex of SPTAN1, F-Actin, f-actin, SPTBN1, EPB41L3
  Stereocilium rootlet = complex of XIRP2, SPTAN1, F-Actin, TRIOBP-4, TRIOBP-5, f-actin, SPTBN1, PJVK
  Stereocilium shaft = complex of FSCN2, p-T564-RDX, GRXCR1, XIRP2, CLIC5, GRXCR2, f-actin, PLS1, p-T567-EZR, EPB41L1, TPRN, p-T558-MSN, F-Actin, TWF1, MYH9, MYO7A, MYO1C, RIPOR2
  p-T564-RDX: with O-phospho-L-threonine at 564
  p-T567-EZR: with O-phospho-L-threonine at 567
  p-T558-MSN: with O-phospho-L-threonine at 558
  MET channel = complex of CIB2, TMIE, TMC1,2, LHFPL5
  TMC1,2 = any of TMC1, TMC2
  Tip link = complex of CDH23 dimer, PCDH15 dimer
  CDH23 dimer = complex of 2 CDH23
  PCDH15 dimer = complex of 2 PCDH15
  STRC:OTOG:OTOGL = complex of STRC, OTOG, OTOGL
Next: step 2

2. SLC26A5 (prestin) changes conformation in response to depolarization
The membrane protein SLC26A5 (prestin) contracts in the plane of the membrane in response to depolarization of the cell caused by opening of the mechanoelectric transduction (MET) channel (inferred from rat homologs). Likewise, SLC26A5 expands in the plane of the membrane in response to hyperpolarization caused by MET channel closing. A current model for the reaction posits that the association of anions (chloride or bicarbonate) with a binding pocket midway along the permeation pathway within SLC26A5 causes a change in the area occupied by SLC26A5 in the membrane (inferred from the rat homolog). An influx of cations through the MET channel causes dissociation of anions from SLC26A5, reversing the conformational change. The contraction-elongation cycle of OHCs, due to conformational changes of prestin, provides feedback-amplification of the motions (principally the reticular lamina) of the organ of Corti. At low sound levels the amplification is about a 1000-fold, decreasing nonlinearly as sound level increases. In the absence of either OHCs (Ryan and Dallos 1975) or functional prestin (inferred from mouse homologs) the amplification disappears.
Inputs: SLC26A5 tetramer (expanded):Cl-,HCO3- [plasma membrane]
Outputs: SLC26A5 tetramer [plasma membrane] + Cl-,HCO3- [cytosol]
Activators (+): K+ [cytosol]
Where:
  SLC26A5 tetramer (expanded):Cl-,HCO3- = complex of SLC26A5 tetramer (expanded), Cl-,HCO3-
  SLC26A5 tetramer (expanded) = complex of 4 Prestin (SLC26A5)
  Cl-,HCO3- = any of Cl-, HCO3-
  HCO3- = hydrogencarbonate
  SLC26A5 tetramer = complex of 4 SLC26A5
Evidence (PubMed): 10821263

3. KCNQ4 transports K+ from the cytosol to the extracellular region
KCNQ4 located on the basal membrane of outer hair cells (OHCs) and the basolateral membrane of inner hair cells (inferred from the mouse homolog) transports potassium ions along the concentration gradient from the cytosol to the extracellular region (Kubisch et al. 1999 and inferred from the mouse homolog). The resulting efflux of potassium is believed to be responsible for the I(K,n) current that plays a role in setting the resting potential of the cell and in repolarization of the cell. Absence of KCNQ4 causes increased depolarization and degeneration of OHCs (inferred from the mouse homolog).
Inputs: K+ [cytosol]
Outputs: K+ [extracellular region]
Enzyme or catalyst: KCNQ4 tetramer [plasma membrane], voltage-gated potassium channel activity
Where:
  KCNQ4 tetramer = complex of 4 KCNQ4
Evidence (PubMed): 10025409
Follows, from another pathway: Mechanoelectrical transduction (MET) channel transports cations from the extracellular region into the cytosol of stereocilia of inner hair cell (in Sensory processing of sound by inner hair cells of the cochlea)

4. ATP2B2-wa (PMCA2-wa) transports Ca2+ from the cytosol to the extracellular region
ATP2B2 (wa isoform) is located in the plasma membrane of stereocilia bundles of inner hair cells and outer hair cells and transports calcium ions from the cytosol to the extracellular region with concomitant hydrolysis of ATP (Ficarella et al. 2007, Giacomello et al. 2011, and observed in rat and mouse). ATP2B2 appears to facilitate an efflux of calcium ions that enter the stereocilia during depolarization caused by the opening of the mechanoelectrical transduction channel, hence ATP2B2 plays a role in repolarization of the cell (Ficarella et al. 2007, Giacomello et al. 2011, and observed in rat and mouse).
Inputs: Ca2+ [cytosol] + ATP [cytosol]
Outputs: Ca2+ [extracellular region] + ADP [cytosol] + Pi [cytosol]
Enzyme or catalyst: ATP2B2 isoform wa [plasma membrane], P-type calcium transporter activity (EC 7.2.2.10)
Evidence (PubMed): 17234811, 22047666
Follows, from another pathway: Mechanoelectrical transduction (MET) channel transports cations from the extracellular region into the cytosol of stereocilia of inner hair cell (in Sensory processing of sound by inner hair cells of the cochlea); CACNA1D:CACNA2D2:CACNB2 (Cav1.3 channel) transports Ca2+ into the cytosol of an inner hair cell (in Sensory processing of sound by inner hair cells of the cochlea)

Members (sub-pathways included) (53): ATP2B2, CASK, CDH23, CHRNA10, CHRNA9, CIB2, CLIC5, EPB41L1, EPB41L3, EPS8, EPS8L2, ESPN, ESPNL, EZR, FSCN2, GRXCR1, GRXCR2, GSN, KCNMA1, KCNMB1, KCNN2, KCNQ4, LHFPL5, MPP1, MSN, MYH9, MYO15A, MYO1C, MYO3A, MYO3B, MYO7A, OTOG, OTOGL, PCDH15, PJVK, PLS1, RDX, RIPOR2, SLC26A5, SPTAN1, SPTBN1, STRC, TMC1, TMC2, TMIE, TPRN, TRIOBP, TWF1, TWF2, USH1C, USH1G, WHRN, XIRP2